Abcc1 mouse PMID:21881209
Organism: Mus musculus
Type: Gene Ontology causal activity model
Gene products: Abcc1

Steps, upstream to downstream:
1. activity of Abcc1 [mutant phenotype: PMID 21881209]
   is causally upstream of or within step 2 (amyloid-beta clearance) [mutant phenotype: PMID 21881209]
2. amyloid-beta clearance
   occurs in: cerebral cortex [PMID 21881209]
3. activity of Abcc1 [mutant phenotype: PMID 21881209]
   is causally upstream of or within step 4 (amyloid-beta metabolic process) [mutant phenotype: PMID 21881209]
4. amyloid-beta metabolic process
   occurs in: cerebral cortex [PMID 21881209]
Other statements:
- Abcc1
- amyloid-beta clearance
- amyloid-beta metabolic process
- cerebral cortex
- molecular_function